# C1y-C4a:O2x+X+*-*+*+O4a:C1z-C6a; C1z-C6a:X+X+*-*+*+O6a:C1y+O2x-C4a+O6a; O2x-O6a:C1y-*:C1z-C6a
KEGG reaction class RC03029 (atom-type changes at the reaction centre, the different atoms and the matched atoms)

## Substrate-product pairs
Glyoxylate / TCE epoxide

## Reactions
TCE epoxide <=> Glyoxylate (R09144)

## Pathways
Chloroalkane and chloroalkene degradation (rn00625)
Microbial metabolism in diverse environments (rn01120)
